Increased DNA damage leading to increased risk of breast cancer (part 1 of 2)
Adverse outcome pathway 293, AOP-Wiki. Short name: Increased DNA damage leading to breast cancer
OECD status: Under Development

Abstract:
Knowledge about established breast carcinogens can support improved 21st century toxicological testing methods by identifying key mechanistic events. Ionizing radiation (IR) increases the risk of breast cancer, especially for women and for exposure at younger ages. We used the Adverse Outcome Pathway (AOP) framework to outline and evaluate the evidence linking ionizing radiation with breast cancer from molecular initiating events (MIE) to the adverse outcome (AO) through intermediate key events (KE). We identified prospective key events using recent literature on ionizing radiation and carcinogenesis, focusing on review articles. We searched PubMed for each key event and ionizing radiation, and used references cited in the resulting papers and targeted searches with related key words to identify additional papers. We manually curated publications and evaluated data quality. The AOP specifies that ionizing radiation directly and indirectly causes DNA damage and increases production of reactive oxygen and nitrogen species (RONS), and these are designated as MIEs. RONS lead to DNA damage (MIE) which leads to mutations (KE). Proliferation (KE) amplifies the effects of DNA damage and mutations leading to the AO of breast cancer. Separately, RONS (and DNA damage) also increase inflammation (KE). Inflammation contributes to direct and indirect effects (effects in cells not directly reached by IR) via positive feedback to RONS and DNA damage, and separately increases proliferation and the AO through pro-carcinogenic effects on cells and tissue. These MIEs and KEs overlap at multiple points with events characteristic of “background” induction of breast carcinogenesis, including hormone-responsive proliferation, oxidative activity, and DNA damage. These overlaps make the breast particularly susceptible to ionizing radiation and reinforce the importance of these MIEs and KEs as part of toxicological panels for carcinogenicity. The AOP identifies areas for additional research, including better description of the time and dose-dependence of MIEs and KEs in mammary tissues directly and indirectly exposed to IR.
This AOP extends the characteristics of mammary carcinogens beyond DNA damage, highlighting the important role in breast cancer of chemicals that increase RONS, cell proliferation, and inflammation. Chemicals that increase these biological processes should be considered potential breast carcinogens, and predictive methods should be developed to identify chemicals that increase these processes. Ultimately, this AOP will improve methods that predict chemical breast carcinogens so that exposure can be reduced.

Events in order:
1. Molecular initiating event: Increase, DNA damage [molecular level]
2. Key event: Increased Pro-inflammatory mediators [tissue level]
3. Key event: Leukocyte recruitment/activation [cellular level]
4. Key event: Increase in reactive oxygen and nitrogen species (RONS) [molecular level]
5. Key event: Tissue resident cell activation [cellular level]
6. Key event: Increase, Cell Proliferation (Epithelial Cells) [cellular level]
7. Adverse outcome: Increase, Mutations [molecular level]
8. Adverse outcome: Increased, Ductal Hyperplasia [tissue level]
9. Adverse outcome: N/A, Breast Cancer [individual level]

Causal links:
- Increased Pro-inflammatory mediators leads to Leukocyte recruitment/activation (adjacent, evidence moderate)
- Increased Pro-inflammatory mediators leads to Increase in reactive oxygen and nitrogen species (RONS) (adjacent, evidence high)
- Increased Pro-inflammatory mediators leads to Increase, Cell Proliferation (Epithelial Cells) (adjacent, evidence moderate)
- Increased Pro-inflammatory mediators leads to N/A, Breast Cancer (adjacent, evidence moderate)
- Leukocyte recruitment/activation leads to Increase in reactive oxygen and nitrogen species (RONS) (adjacent, evidence high)
- Increase, Mutations leads to Increase, Cell Proliferation (Epithelial Cells) (adjacent, evidence moderate)
- Increased, Ductal Hyperplasia leads to N/A, Breast Cancer (adjacent, evidence high)
- Increase in reactive oxygen and nitrogen species (RONS) leads to Tissue resident cell activation (adjacent, evidence moderate)
- Increase in reactive oxygen and nitrogen species (RONS) leads to Increase, DNA damage (adjacent, evidence high)
- Increase, DNA damage leads to Increase, Mutations (adjacent, evidence high)
- Increase, Cell Proliferation (Epithelial Cells) leads to Increase, Mutations (adjacent)
- Increase, Cell Proliferation (Epithelial Cells) leads to Increased, Ductal Hyperplasia (adjacent)
- Tissue resident cell activation leads to Increased Pro-inflammatory mediators (adjacent, evidence moderate)
- Increase, DNA damage leads to Tissue resident cell activation (adjacent, evidence moderate)

Prototypical stressors: Ionizing Radiation; Other DNA damaging agents

Taxa (evidence): Rattus rattus (moderate), Mus musculus (moderate)

Background:
Breast cancer imposes a significant burden on women worldwide and is an important target for prevention. It is the most common invasive cancer in women with the highest rates found in North America and Europe (Ervik, Lam et al. 2016), and incidence is increasing globally (Forouzanfar, Foreman et al. 2011). In the US, the National Cancer Institute estimates that the total number of new breast cancers will increase from 283,000 to 441,000 between 2011 and 2030 (Rosenberg, Barker et al. 2015). Twin studies suggest that heritable factors explain at most a third of breast cancers and around 60% of all cancers are related to avoidable factors (Ronckers, Erdmann et al. 2005; Colditz and Wei 2012; Moller, Mucci et al. 2016), leaving significant room for prevention efforts focused on environmental factors to reduce new cases. Well-documented risk factors include tobacco and alcohol use as well as obesity, physical activity, and exposure to carcinogens (Colditz and Wei 2012).
Breast cancer incidence and risk varies with age, and hormonal and reproductive factors. Incidence increases with age, with rates among women increasing rapidly after age 30 and peaking around 75 years of age (NCI SEER 2016). Incidence is strongly influenced by the reproductive hormones estrogen and progesterone and by childbirth, which influence the proliferation and number of cells in the breast (Gertig, Stillman et al. 1999; Ronckers, Erdmann et al. 2005; Bijwaard, Brenner et al. 2010; Dall, Risbridger et al. 2017). Breast cancer risk increases with earlier puberty or later menopause (CGHFBC 2012; Bodicoat, Schoemaker et al. 2014), factors that increase cumulative estrogen and progesterone exposure and the number of proliferative menstrual cycles in the breast. Conversely, risk decreases in women with ovariectomies (Olson, Sellers et al. 2004; Press, Sullivan-Halley et al. 2011) and with menopause (CGHFBC 2012). Risk also decreases with number of pregnancies, breastfeeding, and increasing time since childbirth. This decrease in risk is thought to be related to the differentiation of stem cells in the breast during pregnancy and lactation and the decline in epithelial cell number after childbirth (Gertig, Stillman et al. 1999; Dall, Risbridger et al. 2017). Breast cancer incidence in men is less than 1% that of women, a difference attributed to low levels of estrogen and progesterone and few breast epithelial cells (Stang and Thomssen 2008).
Bijwaard, H., A. Brenner, et al. (2010). "Breast cancer risk from different mammography screening practices." Radiation research 174(3): 367-376.
Bodicoat, D. H., M. J. Schoemaker, et al. (2014). "Timing of pubertal stages and breast cancer risk: the Breakthrough Generations Study." Breast cancer research : BCR 16(1): R18.
CGHFBC (Collaborative Group on Hormonal Factors in Breast Cancer) (2012). "Menarche, menopause, and breast cancer risk: individual participant meta-analysis, including 118 964 women with breast cancer from 117 epidemiological studies." The Lancet. Oncology 13(11): 1141-1151.
Colditz, G. A. and E. K. Wei (2012). "Preventability of cancer: the relative contributions of biologic and social and physical environmental determinants of cancer mortality." Annu Rev Public Health 33: 137-156.
Dall, G., G. Risbridger, et al. (2017). "Mammary stem cells and parity-induced breast cancer protection- new insights." The Journal of steroid biochemistry and molecular biology 170: 54-60.
Ervik, M., F. Lam, et al. (2016). "Cancer Today." Retrieved 03/23/2018, 2018, from http://gco.iarc.fr/today.
Forouzanfar, M. H., K. J. Foreman, et al. (2011). "Breast and cervical cancer in 187 countries between 1980 and 2010: a systematic analysis." The Lancet 378(9801): 1461-1484.
Gertig, D. M., I. E. Stillman, et al. (1999). "Association of age and reproductive factors with benign breast tissue composition." Cancer epidemiology, biomarkers & prevention : a publication of the American Association for Cancer Research, cosponsored by the American Society of Preventive Oncology 8(10): 873-879.
Moller, S., L. A. Mucci, et al. (2016). "The Heritability of Breast Cancer among Women in the Nordic Twin Study of Cancer." Cancer epidemiology, biomarkers & prevention : a publication of the American Association for Cancer Research, cosponsored by the American Society of Preventive Oncology 25(1): 145-150.
NCI SEER (National Cancer Institute Surveillance, E., and End Results Program), (2016). Cancer of the Breast (Invasive): SEER Incidence and U.S. Death Rates, Age-Adjusted and Age-Specific Rates, by Race and Sex. SEER Cancer Statistics Review (1975-2014), National Cancer Institute: Table 4-11.
Olson, J. E., T. A. Sellers, et al. (2004). "Bilateral oophorectomy and breast cancer risk reduction among women with a family history." Cancer detection and prevention 28(5): 357-360.
Press, D. J., J. Sullivan-Halley, et al. (2011). "Breast cancer risk and ovariectomy, hysterectomy, and tubal sterilization in the women's contraceptive and reproductive experiences study." American journal of epidemiology 173(1): 38-47.
Ronckers, C. M., C. A. Erdmann, et al. (2005). "Radiation and breast cancer: a review of current evidence." Breast cancer research : BCR 7(1): 21-32.
Rosenberg, P. S., K. A. Barker, et al. (2015). "Estrogen Receptor Status and the Future Burden of Invasive and In Situ Breast Cancers in the United States." Journal of the National Cancer Institute 107(9).
Stang, A. and C. Thomssen (2008). "Decline in breast cancer incidence in the United States: what about male breast cancer?" Breast cancer research and treatment 112(3): 595-596

Evidence for chemical initiation (Increase, DNA damage):
Stressors include:
Ionizing radiation
Estrogen

Regulatory relevance (N/A, Breast Cancer):
Because of the long latency of mammary tumors, the two-year rodent carcinogenicity bioassay is the primary assay for this adverse outcome. The assay is included in the OECD Test No. 451 and 453 for carcinogenicity and combined toxicity and carcinogenicity (OECD 2009; OECD 2009), and is also used by the US National Toxicology program (Chhabra, Huff et al. 1990), and the FDA (FDA (Food and Drug Administration) 2007), and referenced by the EPA (EPA (Environmental Protection Agency) 2005) in guidelines for risk assessments. Other assays from short term (2-4 weeks) and subchronic (90 day) to chronic (1 year) toxicity also call for the documentation of mammary tumors (FDA (Food and Drug Administration) 2007; OECD (Organisation for Economic Cooperation and Development) 2018), so these assays could capture the early onset of tumors, and could be modified to report earlier key events like proliferation and inflammation.
Several characteristics of classic cancer bioassays limit the sensitivity of these assays to mammary gland carcinogens. First, no assays require prenatal or early post-natal exposures for carcinogenicity testing. The US NIH’s National Toxicology Program assays start exposures at five to six weeks of age and OECD regulatory assay exposures suggest (but do not require) exposures beginning after weaning and before eight weeks of age. Assays initiating exposures at later ages have diminished sensitivity to agents that affect breast development and increase future susceptibility to cancer, such as estrogenic hormones, DDT and dioxins (EPA (Environmental Protection Agency) 2005; Rudel, Fenton et al. 2011). Agents with similar activity to ionizing radiation and DNA damaging chemicals may not be fully captured in some of these assays, since sensitivity appears to peak around or before week seven for these agents (around puberty) (Imaoka, Nishimura et al. 2013). Second, carcinogenicity assay guidelines do not require the best methods for detecting tumors in mammary gland: whole mount preparations of mammary gland coupled with longitudinal sections (dorsoventral sections parallel to the body) of mammary gland for histology (Tucker, Foley et al. 2017). Palpation and transverse sections of mammary gland can easily miss tumors or lesions of interest. Interestingly the NTP reproductive toxicity guidelines do specify these preferable methods for mammary gland analysis.
Two additional factors affect the sensitivity of standard carcinogenicity assays. First, benign tumors are not always considered to be an indicator of carcinogenicity, leading to a possible underestimation of risk. NTP and EPA guidance suggest that benign tumors provide additional weight of evidence if malignant tumors are also present or if studies suggest benign tumors can progress to carcinogenicity. In a short-term study, benign tumors may indicate a need for a longer-term study. However, benign mammary tumors (fibroadenomas) almost always coincide with carcinogenic tumors in mammary gland or other organs, and carcinomas sometimes grow from fibroadnomas (Rudel, Attfield et al. 2007; Russo 2015) suggesting that benign tumors may be an underutilized indicator of carcinogenicity.
Finally, the dose selection guidance in carcinogenicity testing typically calls for a high dose that is sufficiently toxic to suppress body weight (OECD 2009). However, body weight interacts with risk of breast cancer (Haseman, Young et al. 1997; Rudel, Attfield et al. 2007), reducing the sensitivity of the upper end of the dose range and the likelihood of a positive dose-response.

Overall assessment:
See Annex I for the assessment of the relative level of confidence in the overall AOP based on rank ordered weight of evidence elements.
See Appendix 2 (KEs and KERs) for the evidence supporting each key event and key event relationship.

Domain of applicability:
While the key events described here are likely relevant to all tissues after exposure to IR, it is particularly relevant to the female mammary gland. While ionizing radiation causes many kinds of cancers including leukemia, lung, bladder, and thyroid cancers (BEIR 2006; Preston, Ron et al. 2007), breast cancers are among the cancers most increased by exposure to ionizing radiation (Preston, Ron et al. 2007).
The lengthy and hormone-dependent developmental trajectory of the mammary gland is likely to be a major factor in its susceptibility to breast cancer. Numerous epidemiological and laboratory studies support the requirement for ovarian hormones in the risk of breast cancer from ionizing radiation (Grant, Cologne et al. 2018). Although at first examination breast cancer from ionizing radiation and hormones involve very different processes, in fact the hormone-dependent and ionizing radiation pathways of carcinogenesis intersect at multiple points that are part of breast development leaving the hormone-exposed breast more vulnerable to radiation. Two studies in humans and rats also suggest that IR can increase long term concentrations of circulating estrogen which would further amplify any additive effects, although additional evidence is needed (Suman, Johnson et al. 2012; Grant, Cologne et al. 2018).
One major mechanism promoting breast cancer from ionizing radiation is the proliferation of breast stem cells. Stem cells are considered to be important to initiation because of their long life and capacity to pass on mutations to many progeny. Breast tissue is responsive to estrogen and progesterone, reproductive hormones that rise at puberty and stimulate cellular proliferation with each reproductive cycle and in pregnancy. These hormonal proliferative cycles increase the risk of cancer in breast tissue (Brisken, Hess et al. 2015). IR increases the long term proliferation of stem cells in pubertal but not adult mammary gland (Nguyen, Oketch-Rabah et al. 2011; Datta, Hyduke et al. 2012; Snijders, Marchetti et al. 2012; Suman, Johnson et al. 2012; Tang, Fernandez-Garcia et al. 2014). Replication of stem cells in the IR-exposed breast is therefore particularly elevated during puberty, likely contributing to the increased susceptibility to breast cancer from IR at this age.
Another vulnerability of the breast to IR is a byproduct of proliferation: mutations. Replication itself increases the likelihood of mutations, which add to mutations arising from IR and increase the likelihood of oncogenic transformation (Atashgaran, Wrin et al. 2016). Furthermore, the high replication rate of mammary gland epithelial cells during puberty and pregnancy increases reliance on homologous recombination pathways (Kass, Lim et al. 2016). Disruption of these HR processes by IR-induced mutation or increased demand for repair can increase mutation rates and increase tumorigenesis (Mahdi, Huo et al. 2018). This disruption is particularly relevant for mammary stem cells which are highly replicating and dependent on HR but shift to NHEJ to respond to DNA damage from IR (Chang, Zhang et al. 2015). The consequence of mutations in stem cells is significant, since these cells can clonally expand to generate many mutated progeny. However, errors in stem cell division may not be the sole or primary factor driving cancer from radiation, since excess cancer risk for solid cancers at different sites from the atomic bomb are not clearly related to the number of stem cell divisions at that site (Tomasetti, Li et al. 2017).
The elevated estrogen associated with development and the estrous cycle may also have direct effects that further complement the carcinogenic effects of IR. Estrogen directly increases oxidative stress in virgin (but not parous) mice (Yuan, Dietrich et al. 2016), interferes with DNA repair (Pedram, Razandi et al. 2009; Li, Chen et al. 2014) increases mutations (Mailander, Meza et al. 2006), and increases TGF-b (Jerry, Dunphy et al. 2010). Each of these effects would increase the impact of the same events arising from IR alone.
Inflammation from the estrous cycle may also contribute to tumorigenesis following IR. Cytokines and macrophages play an integral role in mammary gland development and ductal elaboration, with alternating inflammatory, immune surveillance, and phagocytic activity occurring over each estrous cycle (Hodson, Chua et al. 2013; Atashgaran, Wrin et al. 2016; Brady, Chuntova et al. 2016). This inflammation could potentially increase IR-induced DNA damage and mutations and promote tumorigenic and invasive characteristics.
The enhancement of IR induced tumorigenesis by the estrous cycle may be replicated or further enhanced by exogenous endocrine disrupting chemicals. Indeed, evidence suggests that BPA (and presumably other estrogenic chemicals) exposure in utero can increase the mammary gland’s response to progesterone during puberty (Brisken, Hess et al. 2015). This enhancement would presumably also increase the risk of breast cancer from ionizing radiation, since that risk increases with estrogen exposure and the number of menstrual cycles.
Uncertainty arising from extrapolating from rodent and human in vitro studies to human biology
Uncertainty in this pathway arises from inconsistencies in carcinogenesis between rodent and mouse species and strains and from incomplete information about the same mechanisms operating in humans. This raises questions about whether all evidence should be weighted equally.
Almost half of the data included here is from in vitro experiments on human primary or cultured cells, which should have a high degree of relevance for this pathway in humans. However, most of the human cells are not from mammary gland, and most of the mammary gland derived cells are cancer or immortalized cells that will not respond in exactly the same way as primary cells. Even this human data should therefore be interpreted with some caution.
Most of the remaining data in this AOP is from mice, with a relatively small number of rat studies. As a breast cancer model, mice share important characteristics with humans (Medina 2007; Imaoka, Nishimura et al. 2009). Mice and humans share similar epithelial cell types (Lim, Wu et al. 2010) and a similar developmental regime with the bulk of epithelial development occurring postnatally and accelerating during puberty, with differentiation during pregnancy (Medina 2007). Tumors in humans originate in the terminal ductal lobular unit, a structure that includes the lobule with secretory alveoli and the start of the collecting duct. The developmental terminal end bud structure is thought to be particularly vulnerable to carcinogens because of the presence of stem cells and proliferation, although it is not the only possible site of initiation. Similarly, tumors in mice originate in predominantly in alveoli as well as terminal end buds and small ducts (Medina 2007). Humans are more susceptible to carcinogens around puberty, and pregnancy is protective. Evidence on the role of development and reproduction in mammary carcinogenesis in mice is limited compared with rats but is consistent with sensitivity to radiation around puberty (Imaoka, Nishimura et al. 2009), and parity is protective for chemical carcinogens (Medina 2007). In addition, proliferation contributes to carcinogenesis in both mice and humans (Medina 2007).
However, mice differ from humans in some notable ways (Medina 2007). Mammary tumors are not common in mice, so susceptible strains or tumor-promoting viruses are used to increase spontaneous incidence and response to carcinogenic stimuli. This difference may be partially attributable to hormone responsiveness of tumors. Although tumors in mice depend on hormones for development, breast cancers in rats and humans are frequently hormone receptor positive, while mammary tumors in mice are not (Nandi, Guzman et al. 1995; Medina 2007; Imaoka, Nishimura et al. 2009).
Atashgaran, V., J. Wrin, et al. (2016). "Dissecting the Biology of Menstrual Cycle-Associated Breast Cancer Risk." Front Oncol 6: 267.
Brady, N. J., P. Chuntova, et al. (2016). "Macrophages: Regulators of the Inflammatory Microenvironment during Mammary Gland Development and Breast Cancer." Mediators Inflamm 2016: 4549676.
Brisken, C., K. Hess, et al. (2015). "Progesterone and Overlooked Endocrine Pathways in Breast Cancer Pathogenesis." Endocrinology 156(10): 3442-3450.
Chang, C. H., M. Zhang, et al. (2015). "Mammary Stem Cells and Tumor-Initiating Cells Are More Resistant to Apoptosis and Exhibit Increased DNA Repair Activity in Response to DNA Damage." Stem Cell Reports 5(3): 378-391.
Committee to Assess Health Risks from Exposure to Low Levels of Ionizing Radiation (2006). Health risks from exposure to low levels of ionizing radiation : BEIR VII, Phase 2, National Research Council of the National Academies.
Datta, K., D. R. Hyduke, et al. (2012). "Exposure to ionizing radiation induced persistent gene expression changes in mouse mammary gland." Radiat Oncol 7: 205.
Grant, E. J., J. B. Cologne, et al. (2018). "Bioavailable serum estradiol may alter radiation risk of postmenopausal breast cancer: a nested case-control study." International journal of radiation biology 94(2): 97-105.
Hodson, L. J., A. C. Chua, et al. (2013). "Macrophage phenotype in the mammary gland fluctuates over the course of the estrous cycle and is regulated by ovarian steroid hormones." Biol Reprod 89(3): 65.
Imaoka, T., M. Nishimura, et al. (2009). "Radiation-induced mammary carcinogenesis in rodent models: what's different from chemical carcinogenesis?" J Radiat Res 50(4): 281-293.
Jerry, D. J., K. A. Dunphy, et al. (2010). "Estrogens, regulation of p53 and breast cancer risk: a balancing act." Cellular and molecular life sciences : CMLS 67(7): 1017-1023.
Kass, E. M., P. X. Lim, et al. (2016). "Robust homology-directed repair within mouse mammary tissue is not specifically affected by Brca2 mutation." Nat Commun 7: 13241.
Li, Z., K. Chen, et al. (2014). "Cyclin D1 integrates estrogen-mediated DNA damage repair signaling." Cancer Res 74(14): 3959-3970.
Lim, E., D. Wu, et al. (2010). "Transcriptome analyses of mouse and human mammary cell subpopulations reveal multiple conserved genes and pathways." Breast cancer research : BCR 12(2): R21.
Mahdi, A. H., Y. Huo, et al. (2018). "Evidence of Intertissue Differences in the DNA Damage Response and the Pro-oncogenic Role of NF-kappaB in Mice with Disengaged BRCA1-PALB2 Interaction." Cancer Res 78(14): 3969-3981.
Mailander, P. C., J. L. Meza, et al. (2006). "Induction of A.T to G.C mutations by erroneous repair of depurinated DNA following estrogen treatment of the mammary gland of ACI rats." The Journal of steroid biochemistry and molecular biology 101(4-5): 204-215.
Medina, D. (2007). "Chemical carcinogenesis of rat and mouse mammary glands." Breast Dis 28: 63-68.
Nandi, S., R. C. Guzman, et al. (1995). "Hormones and mammary carcinogenesis in mice, rats, and humans: a unifying hypothesis." Proceedings of the National Academy of Sciences of the United States of America 92(9): 3650-3657.
Nguyen, D. H., H. A. Oketch-Rabah, et al. (2011). "Radiation acts on the microenvironment to affect breast carcinogenesis by distinct mechanisms that decrease cancer latency and affect tumor type." Cancer Cell 19(5): 640-651.
Pedram, A., M. Razandi, et al. (2009). "Estrogen inhibits ATR signaling to cell cycle checkpoints and DNA repair." Mol Biol Cell 20(14): 3374-3389.
Preston, D. L., E. Ron, et al. (2007). "Solid cancer incidence in atomic bomb survivors: 1958-1998." Radiation research 168(1): 1-64.
Snijders, A. M., F. Marchetti, et al. (2012). "Genetic differences in transcript responses to low-dose ionizing radiation identify tissue functions associated with breast cancer susceptibility." PLoS One 7(10): e45394.
Suman, S., M. D. Johnson, et al. (2012). "Exposure to ionizing radiation causes long-term increase in serum estradiol and activation of PI3K-Akt signaling pathway in mouse mammary gland." International journal of radiation oncology, biology, physics 84(2): 500-507.
Tang, J., I. Fernandez-Garcia, et al. (2014). "Irradiation of juvenile, but not adult, mammary gland increases stem cell self-renewal and estrogen receptor negative tumors." Stem Cells 32(3): 649-661.
Tomasetti, C., L. Li, et al. (2017). "Stem cell divisions, somatic mutations, cancer etiology, and cancer prevention." Science 355(6331): 1330-1334.
Yuan, L., A. K. Dietrich, et al. (2016). "17beta-Estradiol alters oxidative damage and oxidative stress response protein expression in the mouse mammary gland." Mol Cell Endocrinol 426: 11-21.

Essentiality of the key events:
Essentiality of the key events
IR appears to be a “complete” carcinogen in the mammary gland in that the toxin acts as an initiator through the formation of oxidative stress and pro-mutagenic DNA damage and (the MIEs) and as a promoter through increasing inflammation and proliferation, similar to many chemical carcinogens (Russo and Russo 1996). We have high confidence in the evidence linking stressor (IR) with adverse outcome (breast cancer). The weight of evidence for the first pathway from RONS to DNA damage, Mutation, and Proliferation is High while the weight of evidence for the second pathway from RONS to Inflammation to Proliferation and Breast Cancer is Moderate. These evaluations are based on the supporting evidence for all KEs and the considerations in Annex 1, and based on the need for additional evidence in the essentiality of Inflammation for the genesis of breast cancer.
| Defining question | High (Strong) | Moderate | Low (Weak)
Support for essentiality of KEs | Are downstream KEs and/or the AO prevented if an upstream KE is blocked? | Direct evidence from specifically designed experimental studies illustrating essentiality for at least one of the important KEs | Indirect evidence that sufficient modification of an expected modulating factor attenuates or augments a KE | No or contradictory experimental evidence of the essentiality of any of the KEs.
MIE1: Increase in reactive oxygen and nitrogen species (RONS) | Essentiality is High. The most significant support comes from the relatively large number of studies using antioxidants or other interventions to reduce RONS, which show a reduction in DNA damage and mutations. Additional support comes from experiments increasing external oxidants like H2O2, which show that RONS are independently capable of causing DNA damage and mutations. Uncertainties arise from the smaller effects of RONS on DNA damage compared with ionizing radiation. Mammary gland relevance is less certain due to the relatively few experiments in breast tissue.
MIE2: Increase in DNA damage | Essentiality is High. The essentiality of this MIE to cancer is generally accepted. Supporting evidence comes from application of mutagenic agents: the increase in DNA damage precedes mutations, proliferation, and tumorigenesis. Further indirect evidence comes from evidence for MIE1, in which antioxidants that reduce DNA damage also reduce mutations and chromosomal damage. Finally, mutations in DNA repair genes increase the risk of tumors.
KE1: Increase in mutation | Essentiality is High. The contribution of this MIE to cancer is generally accepted. Evidence comes from knock-out and knock-in experiments, which find that mutations in certain key genes increase tumorigenesis. However, an ongoing debate pits the singular importance of mutations against a significant role for the tissue microenvironment. This debate is fueled by transplant studies that show the importance of tissue environment for tumorigenesis and suggesting that mutations may not be sufficient for tumorigenesis.
KE2: Increase in proliferation | Essentiality is High. Evidence comes from transplant experiments showing that non-proliferating tissue is less tumorigenic than proliferating lesions, and from interventions that reduce both proliferation and tumors. Further evidence comes from animals that are resistant to both mammary gland proliferation and tumors from ionizing radiation. Uncertainty arises from conflicting evidence on the tumorigenicity of hyperplasia, the absence of hyperplasia observed before some tumors, and spontaneous regression of tumors.
KE3: Increase in inflammation | Essentiality is Moderate. Evidence comes from using genetic modifications, antibodies, and antioxidants to reduce inflammatory and anti-inflammatory factors. These interventions reduce DNA damage, mutations, and mechanisms contributing to tumorigenesis and invasion. Uncertainty arises from conflicting effects in different genetic backgrounds and in different organs.
Russo, I. H. and J. Russo (1996). "Mammary gland neoplasia in long-term rodent studies." Environmental health perspectives 104(9): 938-967

Weight of evidence:
IR appears to be a “complete” carcinogen in the mammary gland in that the toxin acts as an initiator through the formation of oxidative stress and pro-mutagenic DNA damage and (the MIEs) and as a promoter through increasing inflammation and proliferation, similar to many chemical carcinogens (Russo and Russo 1996). We have high confidence in the evidence linking stressor (IR) with adverse outcome (breast cancer). The weight of evidence for the first pathway from RONS and DNA damage to Mutation and Proliferation is High while the weight of evidence for the second pathway from RONS to Inflammation to Proliferation and Breast Cancer is Moderate. These evaluations are based on the supporting evidence for all KEs and the considerations in Annex 1, and based on the need for additional evidence in the essentiality of Inflammation for the genesis of breast cancer.
This AOP could not address the large number of related topics that interact with the key events described here. These topics include events following IR that may interact with these key events such as immune surveillance (which may change with the inflammatory environment after IR (Schreiber, Old et al. 2011; Barcellos-Hoff 2013; Lumniczky and Safrany 2015); IR effect on survival/apoptosis and interactions of apoptosis with inflammation, mutation, compensatory proliferation, and selection process; changes to DNA repair; and the role of epigenetics in carcinogenesis from IR (Daino, Nishimura et al. 2018). This AOP also does not address other influences on these key events beyond reproductive hormones and typical breast development. Subsequent contributions to this AOP should elaborate on these points.
| | | |
| Defining question | High (Strong) | Moderate | Low (Weak)
2. Support for essentiality of KEs | Are downstream KEs and/or the AO prevented if an upstream KE is blocked? | Direct evidence from specifically designed experimental studies illustrating essentiality for at least one of the important KEs | Indirect evidence that sufficient modification of an expected modulating factor attenuates or augments a KE | No or contradictory experimental evidence of the essentiality of any of the KEs.
MIE: Increase in DNA damage | Essentiality is High. The essentiality of this MIE to cancer is generally accepted. Supporting evidence comes from application of mutagenic agents: the increase in DNA damage precedes mutations, proliferation, and tumorigenesis. Further indirect evidence comes from evidence for MIE1, in which antioxidants that reduce DNA damage also reduce mutations and chromosomal damage. Finally, mutations in DNA repair genes increase the risk of tumors.
KE/AO: Increase in mutation | Essentiality is High. The contribution of this MIE to cancer is generally accepted. Evidence comes from knock-out and knock-in experiments, which find that mutations in certain key genes increase tumorigenesis. However, an ongoing debate pits the singular importance of mutations against a significant role for the tissue microenvironment. This debate is fueled by transplant studies that show the importance of tissue environment for tumorigenesis and suggesting that mutations may not be sufficient for tumorigenesis.
KE: Increase, Cell Proliferation (epithelial cells) | Essentiality is High. Cellular proliferation is a key characteristic of cancer cells and can lead to hyperplasia, an intermediate phase in the development of tumorigenesis. Proliferation also increases the number of cells with mutations, which can further promote proliferation and/or changes to the local microenvironment.
KE/AO: Increase, Ductal Hyperplasia | Essentiality is High. Evidence comes from transplant experiments showing that non-proliferating tissue is less tumorigenic than proliferating lesions, and from interventions that reduce both proliferation and tumors. Further evidence comes from animals that are resistant to both mammary gland proliferation and tumors from ionizing radiation. Uncertainty arises from conflicting evidence on the tumorigenicity of hyperplasia, the absence of hyperplasia observed before some tumors, and spontaneous regression of tumors.
KEs: Tissue Resident Cell Activation, Increased Pro-inflammatory mediators, Leukocyte recruitment/activation | Essentiality is Moderate. These key events were reviewed as a group. Evidence comes from using genetic modifications, antibodies, and antioxidants to reduce inflammatory and anti-inflammatory factors. These interventions reduce DNA damage, mutations, and mechanisms contributing to tumorigenesis and invasion. Uncertainty arises from conflicting effects in different genetic backgrounds and in different organs.
KE: Increase in reactive oxygen and nitrogen species (RONS) | Essentiality is High. The most significant support comes from the relatively large number of studies using antioxidants or other interventions to reduce RONS, which show a reduction in DNA damage and mutations. Additional support comes from experiments increasing external oxidants like H2O2, which show that RONS are independently capable of causing DNA damage and mutations. Uncertainties arise from the smaller effects of RONS on DNA damage compared with ionizing radiation. Mammary gland relevance is less certain due to the relatively few experiments in breast tissue.
| | | |
| Defining question | High (Strong) | Moderate | Low (Weak)
1. Support for biological plausibility of KERs | a. Is there a mechanistic relationship between KEup and KEdown consistent with established biological knowledge? | Extensive understanding of the KER based on extensive previous documentation and broad acceptance | KER is plausible based on analogy to accepted biological relationships, but scientific understanding is incomplete | Empirical support for association between KEs, but the structural or functional relationship between them is not understood.
MIE DNA damage leads to Increase in Mutations (intermediate AO) | High. DNA damage in the form of nucleotide damage, single strand and double strand breaks, and complex damage can generate mutations, particularly when a damaged cell undergoes replication.
Increase in Mutations leads to Increase, Cell Proliferation (epithelial cells) | High. Multiple mechanisms limit the proliferation of cells in normal biological systems. Mutations in many of the genes controlling these mechanisms promote proliferation.
Increase, Cell Proliferation (epithelial cells) leads to Increase in Mutation | High. Biological plausibility is high since proliferation is generally acknowledged to increase mutations through incorporating or amplifying the impact of unrepaired DNA damage as mutations.
Increase, Cell Proliferation (epithelial cells) leads to Increase, Ductal Hyperplasia (intermediate AO) | Not Specified. This relationship is generally accepted, but evidence has not been compiled for this AOP.
Increase, Ductal Hyperplasia increases risk of Breast Cancer (AO) | High. It is generally accepted that proliferation and hyperplasia increase the risk of breast cancer. Evidence comes from transplant experiments showing that non-proliferating tissue is less tumorigenic than proliferating lesions, and from interventions that reduce both lesions and tumors. Further evidence comes from animals that are resistant to both mammary gland hyperplasia and tumors from ionizing radiation. Uncertainty arises from conflicting evidence on the tumorigenicity of hyperplasia, the absence of hyperplasia observed before some tumors, and spontaneous regression of tumors.
Increase in DNA damage leads to Tissue resident cell activation | High. Biological plausibility is high since DNA damage generates inflammatory signals (DAMPS).
Tissue resident cell activation leads to Increase in Pro-inflammatory mediators | High. This relationship is well established.
Pro-inflammatory mediators lead to Leukocyte recruitment/activation | High. This relationship is well established.
Pro-inflammatory mediators, Laukocyte recruitment/ activation lead to an Increase in RONS | High. Inflammation is commonly understood to generate RONS via inflammatory signaling and activated immune cells.
Increase in RONS leads to Increase in DNA damage (intermediate AO) | High. Reactive oxygen and nitrogen species from oxygen and respiratory activity are generally acknowledged to damage DNA under a range of cellular conditions.
Increase in RONS leads to Tissue resident cell activation | Moderate. Damage from RONS can activate some inflammatory and anti-inflammatory pathways (TLR, TGF-β), and RONS are an essential part of the primary signaling pathways of multiple inflammatory and anti-inflammatory pathways (TLR4, TNF-a, TGF-β, NFkB).
Pro-inflammatory mediators lead to Increase, Cell Proliferation (epithelial cells) | High. Inflammation is generally understood to lead to proliferation during recovery from inflammation.
Pro-inflammatory mediators promote Breast Cancer | Moderate. Tissue environment is known to be a major factor in carcinogenesis, and inflammatory processes are implicated in the development and invasiveness of breast and other cancers.
| | | |
| Defining questions | High (Strong) | Moderate | Low (Weak)
3. Empirical support for KERs | Does empirical evidence support that a change in KEup leads to an appropriate change in KEdown? Does KEup occur at lower doses and earlier time points than KE down and is the incidence of KEup > than that for KEdown? Inconsistencies? | Multiple studies showing dependent change in both events following exposure to a wide range of specific stressors. No or few critical data gaps or conflicting data | Demonstrated dependent change in both events following exposure to a small number of stressors. Some inconsistencies with expected pattern that can be explained by various factors. | Limited or no studies reporting dependent change in both events following exposure to a specific stressor; and/or significant inconsistencies in empirical support across taxa and species that don’t align with hypothesized AOP
MIE DNA damage leads to Increase in Mutations (intermediate AO) | High. It is generally accepted that DNA damage leads to mutations. Empirical support comes in part from the observation that agents which increase DNA damage also cause mutations, that DNA damage precedes the appearance of mutations, and that interventions to reduce DNA damage also reduce mutations. None of the identified studies measure both outcomes over the same range of time points. This constitutes a readily addressable data gap.
Increase in Mutations leads to Increase, Cell Proliferation (epithelial cells) | Moderate. Mutations that promote proliferation are frequently found in cancers, and both mutation and proliferation occur in response to tumorigenic stressors like ionizing radiation. Although not measured together after stressors, mutations appear over the same time frame or prior to the appearance of proliferation. Multiple uncertainties and conflicting evidence weaken this key event relationship. The two key events differ in their dose response- mutation but not proliferation increases with ionizing radiation dose. Furthermore, a single mutation is not necessarily sufficient to increase proliferation- proliferation typically requires multiple mutations or a change in the surrounding environment. In mammary tissue, stromal state strongly influences the proliferative nature of epithelial cells – even epithelial cells with mutated tumor suppressors may be unable to form tumors in the absence of stromal changes.
Increase, Cell Proliferation (epithelial cells) leads to Increase in Mutation | High. We did not evaluate the empirical support for this KER in response to IR. However proliferation or mitosis is required for some types of DNA damage to be made permanent and heritable, and further DNA damage including mutation promoting double strand breaks can occur when cells divide before DNA repair is complete.
Increase, Cell Proliferation (epithelial cells) leads to Increase, Ductal Hyperplasia (intermediate AO) | Not specified. This relationship is generally accepted, but evidence has not been compiled for this AOP.
Increase, Ductal Hyperplasia increases risk of Breast Cancer (AO) | High. Carcinogenic agents increase proliferation and hyperplasia as well as tumors. Proliferation and hyperplasia appear prior to or at the same time as tumors, grow into carcinomas, and form mammary tumors more effectively than non-proliferating tissue. Disruption of proliferation is associated with decreased tumor growth, and tumor resistant rats do not show proliferation. However, the discrepancy between the non-linear proliferative and linear mammary tumor response to carcinogen dose coupled with evidence of independent occurrences of proliferation and tumorigenesis suggests that while proliferation and hyperplasia likely promote carcinogenesis, additional factors also contribute to carcinogenesis.
Increase in DNA damage leads to Tissue resident cell activation | Not Specified. Biological plausibility is high since DNA damage generates inflammatory signals (DAMPS), but evidence has not been compiled for this AOP.
Tissue resident cell activation leads to Increase in Pro-inflammatory mediators | Not specified. This relationship is generally accepted, but empirical evidence has not been compiled for this KER in mammary gland.
Pro-inflammatory mediators lead to Leukocyte recruitment/activation | Not specified. This relationship is generally accepted, but evidence has not been compiled for this KER in mammary gland.
Increase in Pro-inflammatory mediators and Leukocyte recruitment/ activation leads to an Increase in RONS lead to an Increase in RONS | High. Signals arising from inflammation can be both pro- and anti-inflammatory, and both can have effects on RONS and downstream key events. Multiple inflammation-related factors increase RONS or oxidative damage, and ionizing radiation increases both inflammation-related signaling and RONS or oxidative damage over the same time points. Interventions to reduce inflammation also reduce RONS. The dose-dependence of the response to stressors is generally consistent between the two key events, although this is based on a small number of studies with some conflicting evidence.
Increase in RONS leads to Increase in DNA damage (intermediate AO) | High. Multiple studies show an increase in DNA damage with RONS treatment as well as dependent changes in both RONS and DNA damage in response to stressors. DNA damage increases with RONS dose, and temporal concordance between RONS and DNA damage events following ionizing radiation is consistent with a causative relationship, although few studies examine multiple doses and time points. A small number of studies do not find double strand breaks at physiological doses, or report an increase in one key event but not the other.
Increase in RONS leads to Tissue resident cell activation | Moderate. Both RONS and inflammation increase in response to agents that increase either RONS or inflammation. Multiple studies show dose-dependent changes in both RONS and inflammation in response to stressors including ionizing radiation and antioxidants. RONS have been measured at the same or earlier time points as inflammatory markers, but additional studies are needed to characterize the inflammatory response at the earliest time points to support causation. Uncertainties come from the positive feedback from inflammation to RONS potentially interfering with attempts to establish causality, and from the large number of inflammation related factors with differing responses to stressors and experimental variation.
Pro-inflammatory mediators lead to Increase, Cell Proliferation (epithelial cells) | Not Specified. We did not evaluate the empirical support for this KER in response to IR. However, inflammation is generally understood to promote proliferation and survival
Pro-inflammatory mediators promote Breast Cancer | Moderate. Interventions to increase inflammatory factors increase the carcinogenic potential of targeted and non-targeted cells. Inflammation is documented at earlier time points than tumorigenesis or invasion- within minutes or hours compared to days to months for carcinogenesis, consistent with an inflammatory mechanism of tumorigenesis and invasion. Inhibition of cytokines, inflammatory signaling pathways, and downstream effectors of inflammation activity prevent transformation, tumorigenesis, and invasion following IR or stimulation of inflammatory pathways. However, the key event and the adverse outcome differ in their dose-response to ionizing radiation: inflammation always does not increase linearly with dose, while breast cancer and invasion does. Uncertainty arises from the multifunctional nature of inflammation-related pathways which may be pro- or anti-inflammatory and pro- or anti-carcinogenic based on context. Both pro- and anti-inflammatory factors may contribute to carcinogenesis- further research will be required to identify the context of each.
| | | | | |
Supporting Information for Essentiality Call to be Included in Annex 1:
Overall assessment of KEs
IR appears to be a “complete” carcinogen in the mammary gland in that the stressor acts as an initiator through the formation of oxidative stress and pro-mutagenic DNA damage and (the MIEs) and as a promoter through increasing inflammation and proliferation, similar to many chemical carcinogens (Russo and Russo 1996). We have high confidence in the evidence linking stressor (IR) with adverse outcome (breast cancer). The weight of evidence for the first pathway from RONS to DNA damage, Mutation, and Proliferation is High while the weight of evidence for the second pathway from RONS to Inflammation to Proliferation and Breast Cancer is Moderate. These evaluations are based on the supporting evidence for all KEs and the considerations in Annex 1, and based on the need for additional evidence in the essentiality of Inflammation for the genesis of breast cancer.
MIE: Increase in DNA damage
Essentiality is High. The essentiality of this MIE to cancer is generally accepted. Supporting evidence comes from application of mutagenic agents: the increase in DNA damage precedes mutations, proliferation, and tumorigenesis. Further indirect evidence comes from evidence for MIE1, in which antioxidants that reduce DNA damage also reduce mutations and chromosomal damage. Finally, mutations in DNA repair genes increase the risk of tumors.
Increases or decreases in DNA damage are associated with corresponding increases or decreases in downstream key events in the pathway to breast cancer. An external agent (ionizing radiation) that increases DNA damage (Padula, Ponzinibbio et al. 2016) also causes chromosomal damage and increased mutations (Sandhu and Birnboim 1997; Jones, Riggs et al. 2007; Denissova, Nasello et al. 2012; Fibach and Rachmilewitz 2015), transforms cells (Yang, Craise et al. 1992; Yang, Georgy et al. 1997; Unger, Wienberg et al. 2010), and causes tumors (Poirier and Beland 1994; Little 2009). Polymorphisms or mutations in DNA repair genes affect tumor formation after ionizing radiation in animals (Yu, Okayasu et al. 2001; Umesako, Fujisawa et al. 2005) and in people (Millikan, Player et al. 2005; Andrieu, Easton et al. 2006; Broeks, Braaf et al. 2007; Bernstein, Haile et al. 2010; Brooks, Teraoka et al. 2012; Pijpe, Andrieu et al. 2012; Bernstein, Thomas et al. 2013). Consistent with these findings, antioxidants that reduce DNA damage from stressors like IR also reduce chromosomal aberrations and micronuclei arising from those stressors (Azzam, De Toledo et al. 2002; Choi, Kang et al. 2007; Jones, Riggs et al. 2007).
Evidence in mammary gland
The majority of research on the effects of IR on DNA damage has been performed in tissues other than mammary gland, but several studies suggest that effects in the mammary gland (and its consequences) would be consistent with other tissues. Oxidative DNA damage in mammary cells increases immediately after exposure to IR (Haegele, Wolfe et al. 1998), and double stranded breaks, micronuclei, and (later) chromosomal aberrations appear two hours to six days after IR exposure in vivo and in vitro (Soler, Pampalona et al. 2009; Snijders, Marchetti et al. 2012; Hernandez, Terradas et al. 2013). Genomic instability was reported in genetically susceptible cells after a month of higher doses of IR (4 doses of 1.8 Gy but not 0.75 Gy) (Snijders, Marchetti et al. 2012).
KE/AO: Increase in mutation
Essentiality is High. The contribution of this MIE to cancer is generally accepted. Evidence comes from knock-out and knock-in experiments, which find that mutations in certain key genes increase tumorigenesis. However, an ongoing debate pits the singular importance of mutations against a significant role for the tissue microenvironment. This debate is fueled by transplant studies that show the importance of tissue environment for tumorigenesis and suggesting that mutations may not be sufficient for tumorigenesis.
Mutations increase transformation in culture (Wang, Su et al. 2011) and proliferation and tumors in mice (Radice, Ferreira-Cornwell et al. 1997; Umesako, Fujisawa et al. 2005; de Ostrovich, Lambertz et al. 2008; Podsypanina, Politi et al. 2008; Francis, Bergsied et al. 2009; Gustin, Karakas et al. 2009; Francis, Chakrabarti et al. 2011; Tao, Xiang et al. 2017). Restoring function in mutated genes regresses tumors in animals (Martins, Brown-Swigart et al. 2006; Podsypanina, Politi et al. 2008). Mutations are common in tumors (Haag, Hsu et al. 1996; Greenman, Stephens et al. 2007; Stratton, Campbell et al. 2009; CGAN (Cancer Genome Atlas Network) 2012; Vandin, Upfal et al. 2012; Garraway and Lander 2013; Vogelstein, Papadopoulos et al. 2013; Yang, Killian et al. 2015) and tumors are largely clonal, suggesting that individual mutations offer the tumor evolutionary advantages (Wang, Waters et al. 2014; Yates, Gerstung et al. 2015; Begg, Ostrovnaya et al. 2016).
Evidence in mammary gland
Many of the studies in support of the proliferative and tumorigenic role of mutations are in mammary gland or breast cancers. Further support for including DNA damage and mutation in the mechanistic pathway linking ionizing radiation with breast cancer comes from the observation that variants in DNA repair genes increase the risk of mammary tumors in animals after IR (Yu, Okayasu et al. 2001; Umesako, Fujisawa et al. 2005) and increase breast cancer after IR (Millikan, Player et al. 2005; Andrieu, Easton et al. 2006; Broeks, Braaf et al. 2007; Bernstein, Haile et al. 2010; Brooks, Teraoka et al. 2012; Pijpe, Andrieu et al. 2012; Bernstein, Thomas et al. 2013). BRCA is perhaps the best known DNA repair gene linked with breast cancer risk, and several studies of these studies have suggested a link between BRCA mutation status and increased susceptibility to breast cancer following ionizing radiation, particularly in women exposed at younger ages (Pijpe, Andrieu et al. 2012).
Uncertainties or Inconsistencies
Mutations alone are not sufficient or even essential for tumor growth in mammary glands. Mammary tumor incidence following ionizing radiation varies significantly by sex and depends on the presence of ovarian hormones (Cronkite, Shellabarger et al. 1960; Segaloff and Maxfield 1971; Shellabarger, Stone et al. 1976; Holtzman, Stone et al. 1979; Holtzman, Stone et al. 1981; Welsch, Goodrich-Smith et al. 1981; Clifton, Yasukawa-Barnes et al. 1985; Solleveld, van Zwieten et al. 1986; Broerse, Hennen et al. 1987; Lemon, Kumar et al. 1989; Inano, Suzuki et al. 1991; Inano, Suzuki et al. 1996; Peterson, Servinsky et al. 2005). Tumor growth from transplanted tumor cells varies with age, parity, and lactational status (Maffini, Calabro et al. 2005; McDaniel, Rumer et al. 2006), and stroma treated with carcinogens or IR supports tumors from pre-malignant epithelial cells (Barcellos-Hoff and Ravani 2000; Maffini, Soto et al. 2004; Nguyen, Oketch-Rabah et al. 2011). While the mechanisms underlying these contextual factors have not been clearly identified, the proliferative effect of hormones on the mammary gland may serve to amplify damaged and mutated cells and modify the stromal environment to increase the likelihood of cellular transformation. Inflammatory responses including the release of cytokines and the activation of inflammatory and anti-inflammatory signaling pathways likely also amplify the effects of DNA damage and mutations through many of the same mechanisms.
KE: Increase in proliferation
Essentiality is High. Cellular proliferation is a key characteristic of cancer cells (Hanahan and Weinberg 2011) and can lead to hyperplasia, an intermediate phase in the development of tumorigenesis. Proliferation also increases the number of cells with mutations, which can further promote proliferation and/or changes to the local microenvironment.
Evidence in mammary gland
Multiple studies show that mammary gland proliferates after IR or chemical carcinogen treatment prior to the appearance of mammary tumors. Epithelial cells proliferate following IR in vitro (Mukhopadhyay, Costes et al. 2010) and in vivo (Nguyen, Oketch-Rabah et al. 2011; Snijders, Marchetti et al. 2012; Suman, Johnson et al. 2012; Tang, Fernandez-Garcia et al. 2014). Increasing proliferation leads to hyperplasia (Korkaya, Paulson et al. 2009). Proliferative nodules and hyperplasia appear in mammary terminal end bud, alveolae, and ducts of rats and mice after exposure to chemical carcinogens (Beuving, Bern et al. 1967; Beuving, Faulkin et al. 1967; Russo, Saby et al. 1977; Purnell 1980) and ionizing radiation (Faulkin, Shellabarger et al. 1967; Ullrich and Preston 1991; Imaoka, Nishimura et al. 2006). Proliferating foci precede the development of tumors (Haslam and Bern 1977; Purnell 1980) and form tumors more effectively than non-proliferating tissue (Deome, Faulkin et al. 1959; Beuving 1968; Rivera, Hill et al. 1981).
Supporting the essentiality of these proliferative processes to tumorigenesis, ACI rats that exhibit no mammary proliferation or hyperplasia following IR are resistant to tumors following IR (Kutanzi, Koturbash et al. 2010). Interventions reducing proliferation in susceptible PyVT and BALB/c mice also reduce mammary tumors (Luo, Fan et al. 2009; Connelly, Barham et al. 2011; Tang, Fernandez-Garcia et al. 2014).